# Integrin alphav-beta3 complex
Organism: Mus musculus
Complex Portal accession: CPX-3035
Also called: alpha-v/beta-3 integrin complex; alphav-beta3 integrin complex
Assembly: Heterodimer.

Cell adhesion, bi-directional signaling receptor which functions as a link between the extra-cellular matrix and the cytoskeleton. Receptor for vitronectin, cytotactin, fibronectin, fibrinogen, laminin, matrix metalloproteinase-2, osteopontin, osteomodulin, prothrombin, thrombospondin and von Willebrand factor which its binds via the sequence R-G-D in the ligand.

Properties: The alpha subunit is composed of an heavy and a light chain linked by a disulfide bond. The ligand-binding site forms in a region at the intersection of the integrin alpha-chain beta-propeller and the betaI domain, with the alpha chain being central in determining ligand specificity.

Gene Ontology: alphav-beta3 integrin complex (GO:0034683); cell-matrix adhesion (GO:0007160); transmembrane signaling receptor activity (GO:0004888); integrin-mediated signaling pathway (GO:0007229); wound healing, spreading of epidermal cells (GO:0035313)

Components:
Itgb3 (Integrin beta-3, UniProt O54890), 1 copy
Itgav (Integrin alpha-V, UniProt P43406), 1 copy

ChEMBL targets: CHEMBL3430891
Evidence: biological system reconstruction evidence based on orthology evidence used in manual assertion (ECO:0005544)
References: PMID 19693543, PMID 12297042